Biosynthesis of Myxarylin in Pyxidicoccus fallax

Organism: Pyxidicoccus fallax (NCBI taxon 394095)
Biosynthetic class: ribosomal, RiPP (RiPP type Biarylitide)
Locus: OL539738.1, positions 1-3091
Annotation: completeness unknown, quality questionable.

Compounds
Myxarylin: C22H29N5O5, 443.2169 Da; class Macrocyclic; moieties C-N-biaryl-bond; SMILES CN[C@H]1CC2=CC=C(O)C(=C2)N2C=NC=C2C[C@@H](C(=O)O)NC(=O)[C@H](CC(C)C)NC1=O; bioactivity: antibacterial; structure evidence: NMR [doi:10.3390/molecules26247483]; Chemical derivatisation [doi:10.3390/molecules26247483]; database ids npatlas:NPA033347

Genes, in cluster order
bytA (UID85535.1; 5 aa, + strand): BytA
bytO (UID85536.1; 386 aa, + strand): biotin biosynthesis cytochrome P450. predicted role: biosynthetic, additional; domains p450
bytZ (UID85537.1; 264 aa, + strand): class I SAM-dependent methyltransferase. predicted role: biosynthetic, additional

References: PMID 34946566, doi:10.3390/molecules26247483